Caption: Summary of signaling pathway. A diagram of the signaling pathway of OPN3 through Gαs, which increases cAMP through AC. Increases in cAMP activates PKA, which can promote several downstream pathways of ASM relaxation. GRK2 is activated through PKA, thereby regulating OPN3 signaling. αs = Gαs; AC = adenylyl cyclase.
Paper: Opsin 3–Gαs Promotes Airway Smooth Muscle Relaxation Modulated by G Protein Receptor Kinase 2. Amy D. Wu, et al. Am J Respir Cell Mol Biol. 2021 Jan;64(1):59-68. PMC7780995, F7
Pathway figure: Opsin 3–GAs Promotes Airway Smooth Muscle Relaxation Modulated by G Protein Receptor Kinase 2
